A biochemical reaction

Equation
N6-Methyl-L-lysine + H2O + Oxygen <=> L-Lysine + Formaldehyde + Hydrogen peroxide

Compounds
  H2O (C00001, H2O)
  Oxygen (C00007, O2)
  Hydrogen peroxide (C00027, H2O2)
  L-Lysine (C00047, C6H14N2O2)
  Formaldehyde (C00067, CH2O)
  N6-Methyl-L-lysine (C02728, C7H16N2O2)

Substrate-product pairs
  L-Lysine / N6-Methyl-L-lysine (RC00060)
  Formaldehyde / N6-Methyl-L-lysine (RC00557)
  Oxygen / Hydrogen peroxide (RC02755)

The reaction described above: N6-methyl-L-lysine:oxygen oxidoreductase (demethylating)
KEGG reaction R00612

Enzymes
  N6-methyl-lysine oxidase (EC 1.5.3.4)

Cross-references
  RHEA: 23203
